Reaction: 2 5'-deoxyadenosine + Lipoyl-ACP + 2 L-methionine = 2 S-adenosyl-L-methionine + Octanoyl-ACP
Not balanced or not checked.

The same reaction in each source database:
- ModelSEED: 2 S-Adenosyl-L-methionine + Octanoyl-ACP = 2 L-Methionine + 2 5'-Deoxyadenosine + Lipoyl-ACP

Names: lipoate synthase; RXN0-949

Source identifiers: ModelSEED rxn12336
MetaNetX MNXR136912
